Organism: Bacillus licheniformis (strain ATCC 14580 / DSM 13 / JCM 2505 / CCUG 7422 / NBRC 12200 / NCIMB 9375 / NCTC 10341 / NRRL NRS-1264 / Gibson 46)

Member: Phosphatidylglycerol--prolipoprotein diacylglyceryl transferase, gene lgt (BLi03745), UniProt Q65EF1, EC 2.5.1.145
  L-cysteinyl-[prolipoprotein] + a 1,2-diacyl-sn-glycero-3-phospho-(1'-sn-glycerol) = an S-1,2-diacyl-sn-glyceryl-L-cysteinyl-[prolipoprotein] + sn-glycerol 1-phosphate + H(+) [RHEA:56712]
  Location: Cell membrane; Multi-pass membrane protein
  Evidence for the pathway: by sequence model

Pathway: lipoprotein biosynthesis (diacylglyceryl transfer) (protein modification) in Bacillus licheniformis (strain ATCC 14580 / DSM 13 / JCM 2505 / CCUG 7422 / NBRC 12200 / NCIMB 9375 / NCTC 10341 / NRRL NRS-1264 / Gibson 46).
